# ScrR regulon

Organism: Bacillus clausii KSM-K16
Source: RegPrecise 3
Regulator type: Transcription factor
Regulation mode: repressor
Size: 5 genes in 1 operons
Method: comparative genomics reconstruction; positions are relative to the first gene's start codon

Regulated operons:
- sacH-sacG-sacF-sacC-cscA. Site: TATGTCAACCGGTTGACATA at -83 (score 7.6). Genes: sacH (ABC3119): Predicted fructose oligosaccharide ABC transporter, membrane-spanning permease protein; sacG (ABC3118): Predicted fructose oligosaccharide ABC transporter, membrane-spanning permease protein 2; sacF (ABC3117): Predicted fructose oligosaccharide ABC transporter, substrate-binding protein; sacC (ABC3116): Levanase (EC 3.2.1.65); cscA (ABC3115): Sucrose hydrolase (EC 3.2.1.26).

Biological process: Sucrose utilization
Effector: Sucrose
Regulator family: LacI
Regulator locus tag: ABC3120
Regulog: ScrR - Bacillales
